Organism: Bacillus subtilis (strain 168)

Sub-pathway: XMP from xanthine
Step 1 of 1: Xanthine phosphoribosyltransferase, gene xpt (BSU22070), UniProt P42085, EC 2.4.2.22
  XMP + diphosphate = xanthine + 5-phospho-alpha-D-ribose 1-diphosphate [RHEA:10800]
  Location: Cytoplasm

Pathway: XMP biosynthesis via salvage pathway (purine metabolism) in Bacillus subtilis (strain 168).
